# P2ry4
Organism: Mus musculus
Protein name: P2Y purinoceptor 4

Ligands in cell-cell communication lists:
Adenosine triphosphate: listed by MEBOCOST; metabolite receptor; PMID 24335194
Agt (Angiotensinogen): listed by NicheNet v1; predicted
Apln (Apelin): listed by NicheNet v1; predicted
Ccl19 (C-C motif chemokine 19): listed by NicheNet v1; predicted
Ccl20 (C-C motif chemokine 20): listed by NicheNet v1; predicted
Ccl21a (C-C motif chemokine 21a): listed by NicheNet v1; predicted
Ccl25 (C-C motif chemokine 25): listed by NicheNet v1; predicted
Ccl28 (C-C motif chemokine 28): listed by NicheNet v1; predicted
Ccl5 (C-C motif chemokine 5): listed by NicheNet v1; predicted
Cort (Cortistatin): listed by NicheNet v1; predicted
Cxcl1 (Growth-regulated alpha protein): listed by NicheNet v1; predicted
Cxcl10 (C-X-C motif chemokine 10): listed by NicheNet v1; predicted
Cxcl11 (C-X-C motif chemokine 11): listed by NicheNet v1; predicted
Cxcl12 (Stromal cell-derived factor 1): listed by NicheNet v1; predicted
Cxcl13 (C-X-C motif chemokine 13): listed by NicheNet v1; predicted
Cxcl16 (C-X-C motif chemokine 16): listed by NicheNet v1; predicted
Cxcl2 (C-X-C motif chemokine 2): listed by NicheNet v1; predicted
Cxcl5 (C-X-C motif chemokine 5): listed by NicheNet v1; predicted
Cxcl9 (C-X-C motif chemokine 9): listed by NicheNet v1; predicted
Gal (Galanin peptides): listed by NicheNet v1; predicted
Gm13306: listed by NicheNet v1; predicted
Hc: listed by NicheNet v1; predicted
Insl5 (Insulin-like peptide INSL5): listed by NicheNet v1; predicted
Npy (Pro-neuropeptide Y): listed by NicheNet v1; predicted
Pdyn (Proenkephalin-B): listed by NicheNet v1; predicted
Penk (Proenkephalin-A): listed by NicheNet v1; predicted
Pf4 (Platelet factor 4): listed by NicheNet v1; predicted
Pmch (Pro-MCH): listed by NicheNet v1; predicted
Pnoc (Prepronociceptin): listed by NicheNet v1; predicted
Pomc (Pro-opiomelanocortin): listed by NicheNet v1; predicted
Ppbp: listed by NicheNet v1; predicted
Ppy (Pancreatic polypeptide prohormone): listed by NicheNet v1; predicted
Pyy (Peptide YY): listed by NicheNet v1; predicted
Rln3 (Relaxin-3): listed by NicheNet v1; predicted
Saa1 (Serum amyloid A-1 protein): listed by NicheNet v1; predicted
Sst (Somatostatin): listed by NicheNet v1; predicted
Uridine triphosphate: listed by MEBOCOST; metabolite receptor; PMID 24335194